Organism: Homo sapiens
Source: miRTarBase
Content: experimentally tested microRNA to target interactions; genes are those of the organism named

Repressed targets with strong evidence (3):
- FGF21 (fibroblast growth factor 21): qRT-PCR, Western blot, Immunoblotting; PMID 26634512
- FOXP1 (forkhead box P1): PAR-CLIP, luciferasereporterassay, westernblotting, qrt-pcr; PMID 32874129
- HSPB2 (heat shock protein family B (small) member 2): Luciferase reporter assay, Western blot; PMID 28150434

Weak evidence from CLASH, PMID 23622248 (3):
- IGSF1 (immunoglobulin superfamily member 1)
- NHSL2 (NHS like 2)
- TWSG1 (twisted gastrulation BMP signaling modulator 1)

Weak evidence from HITS-CLIP, PMID 19536157 (2):
- TMEM98 (transmembrane protein 98)
- CLEC12B (C-type lectin domain family 12 member B)

Weak evidence from HITS-CLIP, PMID 21572407 (1):
ARHGAP42

Weak evidence from HITS-CLIP, PMID 22927820 (1):
- GPR21 (G protein-coupled receptor 21)

Weak evidence from HITS-CLIP, PMID 23313552 (3):
- LDHA (lactate dehydrogenase A)
- NDUFS3 (NADH:ubiquinone oxidoreductase core subunit S3)
- UBQLN1 (ubiquilin 1)

Weak evidence from HITS-CLIP, PMID 23824327 (6):
PGBD4, GXYLT2, SMG7, NUDT21, TAL1, CLEC14A

Weak evidence from HITS-CLIP, PMID 27418678 (2):
- ETFDH (electron transfer flavoprotein dehydrogenase)
- HSDL2 (hydroxysteroid dehydrogenase like 2)

Weak evidence from PAR-CLIP, PMID 20371350 (10):
- ZBTB18 (zinc finger and BTB domain containing 18)
- RHOA (ras homolog family member A)
- SLC67A2 (solute carrier family 67 member 2)
- CLIP4 (CAP-Gly domain containing linker protein family member 4)
- SF1 (splicing factor 1)
- FEM1C (fem-1 homolog C)
- SLFN11 (schlafen family member 11)
- ZWINT (ZW10 interacting kinetochore protein)
- PMAIP1 (phorbol-12-myristate-13-acetate-induced protein 1)
- SERTAD3 (SERTA domain containing 3)

Weak evidence from PAR-CLIP, PMID 21572407 (26):
- BRIX1 (biogenesis of ribosomes BRX1)
- CAMLG (calcium modulating ligand)
- CNN3 (calponin 3)
- EPHA7 (EPH receptor A7)
- FGF2 (fibroblast growth factor 2)
- FKBP1A (FKBP prolyl isomerase 1A)
- GALNT1 (polypeptide N-acetylgalactosaminyltransferase 1)
- GDAP2 (ganglioside induced differentiation associated protein 2)
- GTPBP2 (GTP binding protein 2)
- HOXA3 (homeobox A3)
- HPRT1 (hypoxanthine phosphoribosyltransferase 1)
- IER3IP1 (immediate early response 3 interacting protein 1)
- IGF2BP1 (insulin like growth factor 2 mRNA binding protein 1)
- LRRFIP2 (LRR binding FLII interacting protein 2)
- MAPK6 (mitogen-activated protein kinase 6)
- PGRMC1 (progesterone receptor membrane component 1)
- PLS1 (plastin 1)
- PSMG1 (proteasome assembly chaperone 1)
- PXK (PX domain containing serine/threonine kinase like)
- RNF138 (ring finger protein 138)
- SLC25A36 (solute carrier family 25 member 36)
- SNX5 (sorting nexin 5)
- TSNAX (translin associated factor X)
- TWF1 (twinfilin actin binding protein 1)
- ZFYVE21 (zinc finger FYVE-type containing 21)
- ZNF598 (zinc finger protein 598, E3 ubiquitin ligase)

Weak evidence from PAR-CLIP, PMID 22012620 (16):
- ATRNL1 (attractin like 1)
- C17orf75 (chromosome 17 open reading frame 75)
- CCN2 (cellular communication network factor 2)
- FAM3C (FAM3 metabolism regulating signaling molecule C)
- G3BP1 (G3BP stress granule assembly factor 1)
- G6PC1 (glucose-6-phosphatase catalytic subunit 1)
- KLHL15 (kelch like family member 15)
- MMADHC (metabolism of cobalamin associated D)
- MRPL17 (mitochondrial ribosomal protein L17)
- NUP58 (nucleoporin 58)
- PARP2 (poly(ADP-ribose) polymerase 2)
- RPRD2 (regulation of nuclear pre-mRNA domain containing 2)
- SOD2 (superoxide dismutase 2)
- VEGFC (vascular endothelial growth factor C)
- WSB2 (WD repeat and SOCS box containing 2)
- ZNF256 (zinc finger protein 256)

Weak evidence from PAR-CLIP, PMID 22100165 (5):
- ZNF623 (zinc finger protein 623)
- DGKH (diacylglycerol kinase eta)
- CLIC4 (CLIC family member 4)
- ALPK3 (alpha kinase 3)
- ATP6V1G1 (ATPase H+ transporting V1 subunit G1)

Weak evidence from PAR-CLIP, PMID 22291592 (4):
ACVR2B, FKBP14, SEMA7A, ZBTB20

Weak evidence from PAR-CLIP, PMID 23446348 (11):
TUBG1, ZNF805, ARPP19, UBE2D3, PARP1, CCNE2, HIC2, CREBRF, RAN, SNRPB, AKAP12

Weak evidence from PAR-CLIP, PMID 23592263 (19):
HNRNPA1, LMNB2, WAC, H2BC12, ZNFX1, TNRC6A, POGK, E2F3, MTFR1, DNAJB4, HNRNPU, IGF1R, MTAP, ARHGAP39, SEC62, SDC2, WEE1, KCTD15, VGLL4

Weak evidence from PAR-CLIP, PMID 24398324 (7):
- DCTN5 (dynactin subunit 5)
- DNAJB9 (DnaJ heat shock protein family (Hsp40) member B9)
- EVI5 (ecotropic viral integration site 5)
- RAB25 (RAB25, member RAS oncogene family)
- SLC10A7 (solute carrier family 10 member 7)
- SLC5A6 (solute carrier family 5 member 6)
- ZBTB22 (zinc finger and BTB domain containing 22)

Weak evidence from PAR-CLIP, PMID 26701625 (4):
- SZRD1 (SUZ RNA binding domain containing 1)
- CLEC2D (C-type lectin domain family 2 member D)
- ELF3 (E74 like ETS transcription factor 3)
- PLAGL2 (PLAG1 like zinc finger 2)

Weak evidence from PAR-CLIP, PMID 27292025 (6):
ATL2 NDUFAF3 ZNF431 SH3TC2 FDX1 ZNF648

microRNA: hsa-miR-577
